microRNA: mmu-miR-30b-3p
Species: Mus musculus
Database: miRTarBase
Content: experimentally tested microRNA to target interactions; genes are those of the organism named

Repressed targets with strong evidence (2):
- Tnrc6a (trinucleotide repeat containing 6a): Luciferase reporter assay; PMID 25689854
- Ppif (peptidylprolyl isomerase F (cyclophilin F)): Chromatin immunoprecipitation, Immunoblot, Immunocytochemistry, Luciferase reporter assay, Northern blot, qRT-PCR; PMID 25301066
